Gliotoxin
Oryctolagus cuniculus, Comparative Toxicogenomics Database, MeSH D005912

Interactions in context:
- Gliotoxin inhibits the reaction [AGT protein modified form results in increased abundance of Superoxides] (PMID 12692005)
